# 2-ethylmalate synthase
EC 2.3.3.6
Class: Transferases > Acyltransferases > Acyl groups converted into alkyl groups on transfer
Systematic name: acetyl-CoA:2-oxobutanoate C-acetyltransferase (thioester-hydrolysing, carboxymethyl-forming)
Also called: (R)-2-ethylmalate 2-oxobutanoyl-lyase (CoA-acetylating); 2-ethylmalate-3-hydroxybutanedioate synthase; propylmalate synthase; propylmalic synthase

## Reaction
- acetyl-CoA + H2O + 2-oxobutanoate = (R)-2-ethylmalate + CoA

## Reactions in KEGG
- (R)-2-Ethylmalate + CoA <=> Acetyl-CoA + H2O + 2-Oxobutanoate (R00998)

## Substrates
- acetyl-CoA; H2O; 2-oxobutanoate

## Products
- (R)-2-ethylmalate; CoA

## Pathways
- Pyruvate metabolism (map00620)

## Comment
- Also acts on (R)-2-(n-propyl)-malate. Formerly wrongly included with EC 2.3.3.7 3-ethylmalate synthase.

## History
- EC 2.3.3.6 created 1983 as EC 4.1.3.33, transferred 2002 to EC 2.3.3.6

## References
- Strassman M and Ceci LN. A study of acetyl-CoA condensation with alpha-keto acids. Arch Biochem Biophys 119:420-8 (1967) PMID:6052435
